# immunoglobulin-like domain-containing receptor 2
KEGG ortholog K25782
Symbol: ILDR2

[Functional classification]
* KEGG Orthology (KO) > Brite Hierarchies > Protein families: genetic information processing > Spliceosome
* Spliceosome > Other splicing related proteins > Spliceosome associated proteins (SAPs) > SR-related proteins

[Genes in model organisms]
* Homo sapiens (human): ILDR2
* Mus musculus (house mouse): Ildr2
* Rattus norvegicus (rat): Ildr2
* Danio rerio (zebrafish): ildr2a, ildr2b

[References]
* Hecht I et al. ILDR2 Is a Novel B7-like Protein That Negatively Regulates T Cell Responses. J Immunol 200:2025-2037 (2018) doi:10.4049/jimmunol.1700325
